Acetazolamide
Capra hircus, Comparative Toxicogenomics Database, MeSH D000086

Effects on cell and tissue processes:
- [Acetazolamide results in decreased negative regulation of catalytic activity] which results in decreased carbonate dehydratase activity, in Liver, Cell-Free System (PMID 29131471)
- Acetazolamide results in decreased negative regulation of catalytic activity, in Liver, Cell-Free System (PMID 29131471)
